Gna13 (MGI:MGI:95768)
Organism: Mus musculus
Type: Gene Ontology causal activity model

Annotated activities:
- Gna13 has GTPase activity [PMID 9305907]
- Gna13 acts causally upstream of or within platelet activation [PMID 14528298]
- Gna13 acts causally upstream of or within regulation of cell migration [PMID 12077299]
- Gna13 acts causally upstream of or within G protein-coupled receptor signaling pathway [PMID 2508088]
- Gna13 acts causally upstream of or within branching involved in blood vessel morphogenesis (occurs in extraembryonic vascular system) [PMID 15919816]
- Gna13 acts causally upstream of or within in utero embryonic development [PMID 12077299]
- Gna13 acts causally upstream of or within negative regulation of vascular associated smooth muscle cell migration [PMID 29453251]
- Gna13 acts causally upstream of or within branching involved in blood vessel morphogenesis (occurs in cardiovascular system) [PMID 15919816]
- Gna13 acts causally upstream of or within intracellular signal transduction [PMID 10037795]
- Gna13 acts causally upstream of or within negative regulation of vascular associated smooth muscle cell proliferation [PMID 29453251]
- Gna13 acts causally upstream of or within cell differentiation [PMID 9305907]
- Gna13 acts causally upstream of or within adenylate cyclase-activating G protein-coupled receptor signaling pathway [PMID 18541530]
- Gna13 acts causally upstream of or within regulation of cell shape [PMID 10037795]
- Gna13 acts causally upstream of or within Rho protein signal transduction [PMID 10037795]
- Gna13 acts causally upstream of or within angiogenesis [PMID 8999798]
Other statements:
- Gna13 (located in cytoplasm (part of Leydig cell)) [PMID 18703424]
- Gna13 (located in cytoplasm (part of choroid plexus)) [PMID 18703424]
- Gna13 (located in cytoplasm (part of renal tubule)) [PMID 18703424]
- Gna13 (located in cytoplasm (part of seminiferous tubule epithelium)) [PMID 18703424]
- Gna13 (located in nucleus (part of spermatid)) [PMID 18703424]
- Gna13 (located in nucleus (part of spermatozoon)) [PMID 18703424]
- Gna13 (part of heterotrimeric G-protein complex) [PMID 9305907]